A compound

[Properties]
* Formula: C6H12N3PS
* Exact mass: 189.0490
* Mol weight: 189.22

[Pathways]
* Chemical carcinogenesis - DNA adducts (map05204)

[Networks]
* DNA adduct formation (cancer) (nt06250)

This compound is Thiotepa.
KEGG compound C07641

[Comment]
* Same as: D00583

[Cross-references]
* CAS: 52-24-4
* PubChem: 9843
* ChEBI: 9570
* NIKKAJI: J2.307H
